Bergamottin <=> Epoxybergamottin
KEGG reaction R12876

[Equation]
Bergamottin <=> Epoxybergamottin

[Compounds]
* Bergamottin (C22152, C21H22O4)
* Epoxybergamottin (C22153, C21H22O5)

[Pathways]
* Biosynthesis of various plant secondary metabolites (map00999)

[Comment]
* unclear reaction

[References]
* Hung WL et al. Chemistry and health effects of furanocoumarins in grapefruit. J Food Drug Anal 25:71-83 (2017) PMID:28911545
